# Lycopodine
KEGG compound C09883

Properties:
- Formula: C16H25NO
- Exact mass: 247.1936
- Mol weight: 247.38

Cross-references:
- CAS: 466-61-5
- PubChem: 12069
- ChEBI: 6597
- KNApSAcK: C00001948
- J-GLOBAL: J5.898J
